L-lysine biosynthesis via DAP pathway in Clostridium botulinum (strain Eklund 17B / Type B)

Class: Amino-acid biosynthesis

Sub-pathway: (S)-tetrahydrodipicolinate from L-aspartate
Step 4 of 4: 4-hydroxy-tetrahydrodipicolinate reductase, gene dapB (CLL_A2487), UniProt B2TS69, EC 1.17.1.8
  (S)-2,3,4,5-tetrahydrodipicolinate + NAD(+) + H2O = (2S,4S)-4-hydroxy-2,3,4,5-tetrahydrodipicolinate + NADH + H(+) [RHEA:35323]
  (S)-2,3,4,5-tetrahydrodipicolinate + NADP(+) + H2O = (2S,4S)-4-hydroxy-2,3,4,5-tetrahydrodipicolinate + NADPH + H(+) [RHEA:35331]
  Location: Cytoplasm
  Evidence for the pathway: by sequence model

Sub-pathway: LL-2,6-diaminopimelate from (S)-tetrahydrodipicolinate (acetylase route)
Step 1 of 3: 2,3,4,5-tetrahydropyridine-2,6-dicarboxylate N-acetyltransferase, gene dapH (CLL_A2496), UniProt B2TS78, EC 2.3.1.89
  (S)-2,3,4,5-tetrahydrodipicolinate + acetyl-CoA + H2O = L-2-acetamido-6-oxoheptanedioate + CoA [RHEA:13085]
  Function: Catalyzes the transfer of an acetyl group from acetyl-CoA to tetrahydrodipicolinate.
  Evidence for the pathway: by sequence model
